SLC29A1 (solute carrier family 29 (nucleoside transporters), member 1)
Signalling relations curated in SPIKE. Organism: Homo sapiens.

- Interacts with: UBC [PMID 11988742]; WHR1 (Y2H) [PMID 14667819, 17145710]